Systems analysis of salivary gland development and disease
Systems analysis of salivary gland development and disease. Melinda Larsen, et al. Wiley Interdiscip Rev Syst Biol Med. ;2(6):670-682. PMC3398465, F4

A simplified overview of major signaling pathways known to control salivary gland development based on experimental studies. Slash dot slash: known effect, but pathway not identified/described yet; orange lines/arrows: pathways that affect morphogenesis/differentiation; plus sign: positive effect (activation); minus: negative effect (inhibition); interrupted lines: intermediate steps omitted; blue dotted lines and arrows: affect expression; open arrows: protein is modified (proteolysis); blunt line (inverted T): inhibition; and circular edge rectangles: signaling modules. See [] for a detailed computational model of signaling pathways.

Candidate Homo sapiens genes, from OCR of the figure and alias matching: SHH, EGF, HBEGF, FN1, SEMA3C, SEMA3A, EDAR, CDH1, PLXNA1, SMO, CTNNA1, ITGA3, SPRY1, BMP4, CS, GLI3
Candidate Mus musculus genes, from OCR of the figure and alias matching: Shh, Egf, Hbegf, Fgf7, Fgf1, Fgf10, Fn1, Sema3c, Sema3a, Edar, Cdh1, Plxna1, Smo, Ctnna1, Itga3, Spry1, Bmp4, Cs, Gli3
